MNXR153426: Enoyl-coa hydratase, 3-Hydroxyisovaleryl-CoA forming

Reaction: 3-methylbut-2-enoyl-CoA + H2O = 3-Hydroxyisovaleryl-CoA
Not balanced or not checked.
Compounds:
- 3-methylbut-2-enoyl-CoA (MNXM1363971; chebi:57344), C26H38N7O17P3S, charge -4, SMILES CC(C)=CC(=O)SCCNC(=O)CCNC(=O)[C@H](O)C(C)(C)COP(=O)([O-])OP(=O)([O-])OC[C@H]1O[C@@H](N2C=NC3=C2N=CN=C3N)[C@H](O)[C@@H]1OP(=O)([O-])[O-]
- H2O (WATER; mnx:WATER), H2O, charge 0, SMILES [H]O[H]
- 3-Hydroxyisovaleryl-CoA (MNXM737273; biggM:3hivcoa)
EC numbers: 4.2.1.17 (enoyl-CoA hydratase)

The same reaction in each source database:
- BiGG ECH_3hivcoa (Enoyl-coa hydratase, 3-Hydroxyisovaleryl-CoA forming): 3-Hydroxyisovaleryl-CoA = H2O H2O + 3-Methylbut-2-enoyl-CoA
- BiGG HVE: H2O H2O + 3-Methylbut-2-enoyl-CoA = 3-Hydroxyisovaleryl-CoA
